# POMT1
Organism: Homo sapiens
Identifier: Q9Y6A1
Protein name: Protein O-mannosyl-transferase 1

Regulation collected from pathway and interaction resources:
- E2F4 (Transcription factor E2F4) regulates transcription of POMT1 [HTRIdb; PMID 17531812]

Intercellular roles and location: intracellular, transmembrane